EC 2.7.1.77, nucleoside phosphotransferase (SABIO-RK enzyme)
Other names: nucleotide:nucleoside 5'-phosphotransferase; nonspecific nucleoside phosphotransferase; nucleotide:3'-deoxynucleoside 5'-phosphotransferase
Class: Transferases > Transferring phosphorous-containing groups > Phosphotransferases with an alcohol group as acceptor

Reactions measured:
- Nucleoside 5'-phosphate + 2'-Deoxynucleoside <-> Deoxynucleoside 5'-phosphate + Nucleoside
- Deoxynucleoside 5'-phosphate + Nucleoside <-> Nucleoside 3'-phosphate + 2'-Deoxynucleoside
- CMP + Uridine <-> UMP + Cytidine